Reaction: 3-Deoxyoctulosonyl-lipopolysaccharide + H2O <=> 3-Deoxy-D-manno-octulosonate + Lipopolysaccharide
KEGG reaction R06054

[Equation]
3-Deoxyoctulosonyl-lipopolysaccharide + H2O <=> 3-Deoxy-D-manno-octulosonate + Lipopolysaccharide

[Compounds]
H2O (C00001, H2O)
Lipopolysaccharide (C00338)
3-Deoxy-D-manno-octulosonate (C01187, C8H14O8)
3-Deoxyoctulosonyl-lipopolysaccharide (C06744)

[Enzymes]
3-deoxyoctulosonase (EC 3.2.1.144)
